# anti-sigma B/F factor antagonist
KEGG ortholog K04749
Symbol: rsbV, rsfB

Functional classification
KEGG Orthology (KO) > Brite Hierarchies > Protein families: genetic information processing > Transcription machinery
Transcription machinery > Prokaryotic type > Bacterial type > Other transcription-related factors > RNA polymerase-associated proteins

Genes in model organisms
Bacillus subtilis subsp. subtilis 168: rsbV
Synechocystis sp. PCC 6803: slr1856, slr1912

Cross-references
COG: COG1366
GO: 0045152

References
Kalman S et al. Similar organization of the sigB and spoIIA operons encoding alternate sigma factors of Bacillus subtilis RNA polymerase. J Bacteriol 172:5575-85 (1990) PMID:2170324
Boylan SA et al. Activation of Bacillus subtilis transcription factor sigma B by a regulatory pathway responsive to stationary-phase signals. J Bacteriol 174:3695-706 (1992) PMID:1592822
